Ortholog: cactin
KEGG ortholog K25058
Symbol: CACTIN

## Functional classification
  KEGG Orthology (KO) > Brite Hierarchies > Protein families: genetic information processing > Spliceosome
  Spliceosome > Complex C > Other components > Complex C specific factors

## Genes in model organisms
  Homo sapiens (human): CACTIN
  Mus musculus (house mouse): Cactin
  Drosophila melanogaster (fruit fly): cactin
  Caenorhabditis elegans (nematode): cacn-1
  Arabidopsis thaliana (thale cress): AT1G03910
  Rattus norvegicus (rat): Cactin
  Danio rerio (zebrafish): cactin
  Schizosaccharomyces pombe (fission yeast): cay1
  Oryza sativa japonica (Japanese rice): 9268667

## References
  Atzei P et al. Cactin targets the MHC class III protein IkappaB-like (IkappaBL) and inhibits NF-kappaB and interferon-regulatory factor signaling pathways. J Biol Chem 285:36804-17 (2010) PMID:20829348
